MNXR203291: reaction in the MetaNetX namespace

Reaction: diphosphate (MNXM11) + hancockiamide A (MNXM1411846) + AMP (MNXM728294) = (E)-cinnamate (MNXM1371727) + hancockiamide D (MNXM1411845) + ATP (MNXM3)
Mass and charge balanced.
Compounds:
- diphosphate (MNXM11; chebi:33019), HO7P2, charge -3, SMILES [H]OP(=O)([O-])OP(=O)([O-])[O-]
- hancockiamide A (MNXM1411846; chebi:231788), C29H33N2O4, charge 1, SMILES COC1=CC(C[C@H]2C[NH2+][C@@H](CC3=CC=CC=C3)CN2C(=O)/C=C/C2=CC=CC=C2)=CC(OC)=C1O
- AMP (MNXM728294; chebi:456215), C10H12N5O7P, charge -2, SMILES NC1=NC=NC2=C1N=CN2[C@@H]1O[C@H](COP(=O)([O-])[O-])[C@@H](O)[C@H]1O
- (E)-cinnamate (MNXM1371727; chebi:15669), C9H7O2, charge -1, SMILES O=C([O-])/C=C/C1=CC=CC=C1
- hancockiamide D (MNXM1411845; chebi:231787), C20H27N2O3, charge 1, SMILES COC1=CC(C[C@H]2C[NH2+][C@@H](CC3=CC=CC=C3)CN2)=CC(OC)=C1O
- ATP (MNXM3; chebi:30616), C10H12N5O13P3, charge -4, SMILES NC1=NC=NC2=C1N=CN2[C@@H]1O[C@H](COP(=O)([O-])OP(=O)([O-])OP(=O)([O-])[O-])[C@@H](O)[C@H]1O

The same reaction in each source database:
- Rhea 81083: hancockiamide D + (E)-cinnamate + ATP = hancockiamide A + AMP + diphosphate
